# SahR regulon

Organism: Azorhizobium caulinodans ORS 571
Source: RegPrecise 3
Regulator type: Transcription factor
Regulation mode: repressor
Size: 4 genes in 2 operons
Method: comparative genomics reconstruction; positions are relative to the first gene's start codon

Regulated operons:
Operon sahR-metF-metH
  Site: ATATAAAGATATCTTTATGT at -16 (score 7.1)
  sahR (AZC_4339): Transcriptional regulator of methionine metabolism, ArsR family
  metF (AZC_4340): 5,10-methylenetetrahydrofolate reductase (EC 1.5.1.20)
  metH (AZC_4341): 5-methyltetrahydrofolate--homocysteine methyltransferase (EC 2.1.1.13)
Operon ahcY
  Site: ATATAAACATTTCTTTATAT at -81 (score 6.6)
  ahcY (AZC_4042): Adenosylhomocysteinase (EC 3.3.1.1)

Biological process: Methionine metabolism
Effector: S-adenosylhomocysteine
Regulator family: ArsR
Regulator locus tag: AZC_4339
Regulog: SahR - Rhizobiales
